Reaction: 1-5,8,11,14,17-eicosapentaenoyl-2-4,7,10,13,16,19-docosahexaenoyl-sn-glycerol-3-phosphate + choline = Phosphatidylcholine(20:5(5Z,8Z,11Z,14Z,17Z)/22:6(4Z,7Z,10Z,13Z,16Z,19Z)) + H2O
Not balanced or not checked.

The same reaction in each source database:
- BiGG: Choline C5H14NO + H+ + 1-5,8,11,14,17-eicosapentaenoyl-2-4,7,10,13,16,19-docosahexaenoyl-sn-glycerol-3-phosphate = H2O H2O + Phosphatidylcholine(20:5(5Z,8Z,11Z,14Z,17Z)/22:6(4Z,7Z,10Z,13Z,16Z,19Z))

Names: Phospholipase D (20:5(5Z,8Z,11Z,14Z,17Z)/22:6(4Z,7Z,10Z,13Z,16Z,19Z)) (phosphatidylcholine)

Source identifiers: BiGG PLDPC_EPA_DHA_c
MetaNetX MNXR162105
